MNXR118040: reaction in the MetaNetX namespace

Reaction: (3R)-11-cis-3-hydroxyretinal (MNXM733849) + a retinoid-binding protein (MNXM97200) = a (3R)-11-cis-3-hydroxyretinal-[retinoid-binding protein] (MNXM97672)
Not balanced or not checked.
Compounds:
- (3R)-11-cis-3-hydroxyretinal (MNXM733849; chebi:66898), C20H28O2, charge 0, SMILES CC1=C(/C=C/C(C)=C/C=C\C(C)=C\C=O)C(C)(C)C[C@H](O)C1
- a retinoid-binding protein (MNXM97200; metacycM:Retinoid-binding-proteins)
- a (3R)-11-cis-3-hydroxyretinal-[retinoid-binding protein] (MNXM97672; metacycM:3R-11-cis-3-hydroxyretinal-RBPs), C20H28O2*, charge 0, SMILES [*]~O=C/C=C(C)/C=C\C=C(C)\C=C\C1=C(C)C[C@@H](O)CC1(C)C

The same reaction in each source database:
- MetaCyc RXN-13356: a retinoid-binding protein + (3R)-11-cis-3-hydroxyretinal => a (3R)-11-cis-3-hydroxyretinal-[retinoid-binding protein]
- ModelSEED rxn47579: (3R)-11-cis-3-hydroxyretinal + Retinoid-binding-proteins = 3R-11-cis-3-hydroxyretinal-RBPs
